# ScrR regulon

Organism: Streptococcus uberis 0140J
Source: RegPrecise 3
Regulator type: Transcription factor
Regulation mode: repressor
Size: 4 genes in 2 operons
Method: comparative genomics reconstruction; positions are relative to the first gene's start codon

Regulated operons:
Operon scrB-scrR
  Site: TATGTCAAGCGTTTGACATA at -108 (score 6.8)
  scrB (SUB1544): Sucrose-6-phosphate hydrolase (EC 3.2.1.26)
  scrR (SUB1545): Sucrose utilization regulator ScrR, LacI family
Operon scrA-scrK
  Site: TATGTCAAACGCTTGACATA at -96 (score 6.8)
  scrA (SUB1543): Sucrose-specific PTS system, EIIABC component (EC 2.7.1.69)
  scrK (SUB1542): Fructokinase (EC 2.7.1.4)

Biological process: Sucrose utilization
Effector: Sucrose-6-phosphate
Regulator family: LacI
Regulator locus tag: SUB1545
Regulog: ScrR - Streptococcaceae
